Organism: Homo sapiens
Source: CORUM
Purification: anti bait coimmunoprecipitation
Reference: PMID 9789013

Subunits (2):
- SMC1A (structural maintenance of chromosomes 1A): Structural maintenance of chromosomes protein 1A
- SMC3 (structural maintenance of chromosomes 3): Structural maintenance of chromosomes protein 3

Complex: SMC1-SMC3 complex
SMC1-SMC3 complex is required for metaphase progression in mitotic cells.
Functions: mitotic cell cycle; M phase; nucleus
